EC 3.5.1.47: N-acetyldiaminopimelate deacetylase (BRENDA)
Reaction: N-acetyl-LL-2,6-diaminoheptanedioate + H2O = acetate + LL-2,6-Diaminoheptanedioate
Class: Hydrolases > Acting on carbon-nitrogen bonds, other than peptide bonds > In linear amides
Synonyms: N-acetyl-L-diaminopimelic acid deacetylase, N-acetyl-LL-diaminopimelate deacetylase, N-acetyl-L-diaminopimelic acid deacylase, DapE, N-alpha-acyl-L,L-diaminopimelate deacylase
BRENDA pathways: lysine metabolism
KEGG pathways: Biosynthesis of secondary metabolites; Lysine biosynthesis
MetaCyc pathways: L-lysine biosynthesis II

Protein:
- Priestia megaterium, Chlamydomonas reinhardtii, Glycine max, Nicotiana tabacum, Zea mays [Sundharadas 1967, Hudson 2005]
- absent in strain SW2; Priestia megaterium [Saleh 1979]
- gene dapE; Arabidopsis thaliana [Hudson 2005]

Natural substrates and products:
- N-acetyl-LL-2,6-diaminoheptanedioate + H2O -> acetate + LL-2,6-diaminoheptanedioate (step in the diaminopimelic acid/lysine pathway, overview); Chlamydomonas reinhardtii, Zea mays, Nicotiana tabacum, Glycine max, Arabidopsis thaliana [Hudson 2005]
- N-acetyl-LL-2,6-diaminopimelic acid + H2O -> ? (intermediate in the diaminopimelic acid pathway); Priestia megaterium [Sundharadas 1967, Saleh 1979]

Substrates and products:
- N-acetyl-LL-2,6-diaminoheptanedioate + H2O -> acetate + LL-2,6-diaminoheptanedioate; Chlamydomonas reinhardtii, Zea mays, Nicotiana tabacum, Glycine max, Arabidopsis thaliana [Hudson 2005]
- N-acetyl-LL-2,6-diaminopimelic acid + H2O -> acetate + LL-2,6-diaminopimelic acid (intermediate in the diaminopimelic acid pathway); Priestia megaterium [Sundharadas 1967, Saleh 1979]

Specific activity:
- 0.00001 µmol/min/mg (activity in cell extract); Chlamydomonas reinhardtii, Nicotiana tabacum, Glycine max [Hudson 2005]
- 0.00003 µmol/min/mg (activity in cell extract); Zea mays [Hudson 2005]
- 60 µmol/min/mg (wild type strain); Priestia megaterium [Sundharadas 1967]
- 80 µmol/min/mg (strain 1-16); Priestia megaterium [Sundharadas 1967]

Localisation:
- intracellular; Priestia megaterium [Sundharadas 1967, Saleh 1979]

Source tissue:
- cell culture; Priestia megaterium [Sundharadas 1967, Saleh 1979]

pH optimum:
- 7.6 (assay at); Chlamydomonas reinhardtii, Zea mays, Nicotiana tabacum, Glycine max, Arabidopsis thaliana [Hudson 2005]

Temperature optimum:
- 30 °C (assay at); Chlamydomonas reinhardtii, Zea mays, Nicotiana tabacum, Glycine max, Arabidopsis thaliana [Hudson 2005]

Cloning:
- gene dapE, DNA determination and analysis, expression in Escherichia coli; Arabidopsis thaliana [Hudson 2005]

Names used:
- DapE; Chlamydomonas reinhardtii, Zea mays, Nicotiana tabacum, Glycine max, Arabidopsis thaliana [Hudson 2005]
- N-acetyl-L-diaminopimelic acid deacylase; Priestia megaterium [Sundharadas 1967]
- N-alpha-acyl-L,L-diaminopimelate deacylase; Chlamydomonas reinhardtii, Zea mays, Nicotiana tabacum, Glycine max, Arabidopsis thaliana [Hudson 2005]

References:
[Sundharadas 1967] Sundharadas, G.; Gilvarg, C. Biosynthesis of alpha,epsilon-diaminopimelic acid in Bacillus megaterium (1967), J. Biol. chem., 242, 3983-3984.
[Saleh 1979] Saleh, F.; White, P.J. Metabolism of DD-2,6-diaminopimelic acid by a diaminopimelate-requiring mutant of Bacillus megaterium (1979), J. Gen. Microbiol., 115, 95-100.
[Hudson 2005] Hudson, A.O.; Bless, C.; Macedo, P.; Chatterjee, S.P.; Singh, B.K.; Gilvarg, C.; Leustek, T. Biosynthesis of lysine in plants: evidence for a variant of the known bacterial pathways (2005), Biochim. Biophys. Acta, 1721, 27-36.